aflatoxin B1-2,3-oxide
Homo sapiens, Comparative Toxicogenomics Database, MeSH C006426

Interactions in context:
- [CYP1A2 protein results in increased metabolism of Aflatoxin B1] which results in increased chemical synthesis of aflatoxin B1-2,3-oxide (PMID 20707407)
- [CYP3A4 protein results in increased metabolism of Aflatoxin B1] which results in increased chemical synthesis of aflatoxin B1-2,3-oxide (PMID 20707407)
